Operon: xpaC to yaaO operon
Species: Bacillus subtilis 168
Database: SubtiWiki

Genes in order:
1. xpaC (BSU_00250): unknown
2. yaaN (BSU_00260): unknown
3. yaaO (BSU_00270): putative arginine decarboxylase

Sigma factor: sigK, sigW
